SynGO synapse annotation of Cacng3
GO-CAM causal activity model. Organism: Mus musculus.
Rationale: In cerebellar Golgi cells, TARP γ-3 is "functionally redundant" with TARP γ-2. Together, they control the composition, abundance, and EPSC decay kinetics of synaptic AMPARs. Fig. 1, Table 1: "γ-2,3-/- mice fail to thrive" The majority of them die by P14, they are smaller and displayed more severe ataxia compared to γ-2 KO, "That the loss of γ-3 exaggerates the γ-2 behavioral phenotype suggests that these two TARPs may serve redundant functions." Fig. 3: "Cerebellar AMPA receptor protein expression in γ-2 and γ-3 knock-outs." GluR2/3 levels were unaffected in γ-3 KO, were reduced by 30% in γ-2 KO, and by 70% in γ-2/3 KO mice. "This synergistic reduction in GluA2/3 levels in the γ-2,3 mice implies a functional redundancy for these two closely related TARPs." AMPAR expression and function was unaffected in the forebrain and hippocampus of γ-2, γ-3, or γ-2/3 KO mice (Fig. 2). Fig. 4: "A single TARP family member is sufficient to preserve synaptic AMPA receptors." Golgi cell synaptic AMPAR-mediated transmission was quantified by stimulating parallel fibers. "Double KO mice had a nearly 90% reduction of AMPA/NMDA, whereas no change was seen in either single knock-out (Fig. 4A)." There was no change in the PPR, consistent with the loss of postsynaptic receptors (Fig. 4B). Analysis of Golgi cell mEPSC found no change in single KO mice, but a 90% decrease in mEPSC frequency and significant reduction in amplitude in DKO mice (Fig. 4C,D), suggesting "an equal loss of AMPARs from all synapses." Fig. 5: "Loss of TARPs affects AMPA receptor subunit composition." Native AMPAR require GluA2 to generate a linear I-V relationship, which was observed in WT and single KO mice. In double KO mice, I-V relationships of synaptic AMPAR-mediated currents were inwardly rectifying (Fig. 5B), indicating these synapses "contain a mixed population of GluA2-containing and GluA2-lacking AMPAR.". Experimental description: From "Materials and Methods" Knock-out mice...Stargazer mice (γ-2-/- mice) have been described previously (Letts et al., 1998). TARP γ-3-/- mice were generated by standard knock-out technology. Southern blot analysis was used to verify proper targeting. Genomic mouse tail DNA was digested with XbaI and blotted with a P32-labeled γ-3 probe that was located 5' to exon2... Immunoblotting. Brain regions from mice [postnatal day 25 (P25)-P45] were homogenized ... Electrophysiology. For Golgi cell recordings, parasagittal cerebellar slices (200 μm) from juvenile mice (2-3 weeks old) and young mice (P9 -P10) mice were cut in cold...

Annotated activities:
1. activity of Cacng3 [electrophysiology assay, knockout, patch-clamp recording: PMID 18753375]
   part of: neurotransmitter receptor localization to postsynaptic specialization membrane (occurs in glutamatergic synapse (part of cerebellum)) [PMID 18753375]

Gene products: Cacng3